Pathway figure: Generally acknowledged biosynthetic pathway of carotenoids in plants and algae [,,]
Paper: Stereoisomers of Colourless Carotenoids from the Marine Microalga Dunaliella salina. Laura Mazzucchi, et al. Molecules. 2020 Apr;25(8):1880. PMC7222010, F1

Caption: A generally acknowledged biosynthetic pathway of carotenoids in plants and algae [,,]. PSY, phytoene synthase; PDS, phytoene desaturase; Z-ISO, ζ-carotene isomerase; ZDS, ζ-carotene desaturase; CRTISO, carotenoid isomerase; εLCY, lycopene ε-cyclase; βLCY, lycopene β-cyclase; Chemical structures of 15-cis phytoene and 9,15-di-cis-phytofluene (ACD/ChemSketch Software) are also shown in the figure.
